Pathway: biotin biosynthesis
Organism: Citrifermentans bemidjiense (strain ATCC BAA-1014 / DSM 16622 / JCM 12645 / Bem) (Geobacter bemidjiensis)

Class: Cofactor biosynthesis

Member: 8-amino-7-oxononanoate synthase, gene bioF (Gbem_0831), UniProt B5EEV8, EC 2.3.1.47
  6-carboxyhexanoyl-[ACP] + L-alanine + H(+) = (8S)-8-amino-7-oxononanoate + holo-[ACP] + CO2 [RHEA:42288]
  Cofactors: pyridoxal 5'-phosphate
  Evidence for the pathway: by sequence model

Sub-pathway: biotin from 7,8-diaminononanoate
Step 2 of 2: Biotin synthase, gene bioB (Gbem_2053), UniProt B5ECN1, EC 2.8.1.6
  (4R,5S)-dethiobiotin + (sulfur carrier)-SH + 2 reduced [2Fe-2S]-[ferredoxin] + 2 S-adenosyl-L-methionine = (sulfur carrier)-H + biotin + 2 5'-deoxyadenosine + 2 L-methionine + 2 oxidized [2Fe-2S]-[ferredoxin] [RHEA:22060]
  Cofactors: [4Fe-4S] cluster, [2Fe-2S] cluster
  Evidence for the pathway: by sequence model
